Relations of Homo sapiens RENBP in Recon X, through Pathway Commons
These relations were computed from reaction records, so a cited paper may support only one of the underlying steps.

RENBP catalyses a step that follows the step catalysed by CHIT1 [PMID 11085997, 12499362]; ENGASE [PMID 12114544, 12499362]; GNE [PMID 10330343, 10431835, 12499362]; MANSC1 [PMID 11085997, 12499362].
RENBP catalyses a step that precedes the step catalysed by GNE [PMID 10330343, 10431835, 11308027, 12499362]; NAGK [PMID 9990133, 10330343, 10431835, 10824116, 11308027, 11726282 and 3 more].
RENBP controls consumption of aldehydo-N-acetyl-D-glucosamine [PMID 12499362]; aldehydo-N-acetyl-D-mannosamine [PMID 9990133, 11726282, 12499362, 21073341].
RENBP controls production of aldehydo-N-acetyl-D-glucosamine [PMID 9990133, 11726282, 12499362, 21073341]; aldehydo-N-acetyl-D-mannosamine [PMID 12499362].